Complex: Ppp1r1b-Sstr1 complex
Organism: Rattus norvegicus
Source: CORUM 5.0

Subunits:
- Ppp1r1b
- Sstr1